Pathway: adenosylcobalamin biosynthesis
Organism: Agathobacter rectalis (strain ATCC 33656 / DSM 3377 / JCM 17463 / KCTC 5835 / VPI 0990) (Eubacterium rectale)

Class: Cofactor biosynthesis

Member: Cobyric acid synthase, gene cobQ (EUBREC_1926), UniProt C4ZBD8
  Function: Catalyzes amidations at positions B, D, E, and G on adenosylcobyrinic A,C-diamide. NH(2) groups are provided by glutamine, and one molecule of ATP is hydrogenolyzed for each amidation.
  Evidence for the pathway: by sequence model
